Possible Homo sapiens genes, matched automatically to the figure's text: SMAD2, SMAD3, SMAD4, ERG

Caption: Phosphortlated Smad3 is stabilized by ERG in ERG-positive prostate cancer cells. Smad3 is phosphorylated by TGF-β binding to receptor. Phosphorylated Smad3 forms a complex with phosphorylated Smad2 and the common Smad (Smad4) and translocates to the nucleus. Phosphorylated Smad3 is stabilized by binding to ERG in the nucleus.
Paper: Molecular Mechanism of Activation of Transforming Growth Factor Beta/Smads Signaling Pathway in Ets Related Gene-Positive Prostate Cancers. Jinbo Fang, et al. J Pharm Sci Pharmacol. ;1(1):82-85. PMC4322943, F1
Pathway figure: Phosphortlated Smad3 is stabilized by ERG in ERG-positive prostate cancer cells
